MNXR152464: isoflavone 7-O-glucosyltransferase

Reaction: UDP (MNXM1102128) + an isoflavone-7-O-beta-D-glucoside (MNXM740553) = UDP-alpha-D-glucose (MNXM1364019) + an isoflavone (MNXM727227)
Not balanced or not checked.
Compounds:
- UDP (MNXM1102128; chebi:58223), C9H11N2O12P2, charge -3, SMILES O=C1C=CN([C@@H]2O[C@H](COP(=O)([O-])OP(=O)([O-])[O-])[C@@H](O)[C@H]2O)C(=O)N1
- an isoflavone-7-O-beta-D-glucoside (MNXM740553; metacycM:Isoflavone-7-O-B-D-glucosides), C21H11O8*9, charge 0, SMILES [*]C1=C(C2=C([*])C([*])=C([*])C([*])=C2[*])C(=O)C2=C(O1)C([*])=C(O[C@@H]1O[C@H](CO)[C@@H](O)[C@H](O)[C@H]1O)C([*])=C2[*]
- UDP-alpha-D-glucose (MNXM1364019; chebi:58885), C15H22N2O17P2, charge -2, SMILES O=C1C=CN([C@@H]2O[C@H](COP(=O)([O-])OP(=O)([O-])O[C@H]3O[C@H](CO)[C@@H](O)[C@H](O)[C@H]3O)[C@@H](O)[C@H]2O)C(=O)N1
- an isoflavone (MNXM727227; metacycM:Isoflavones), C15O2*10, charge 0, SMILES [*]C1=C(C2=C([*])C([*])=C([*])C([*])=C2[*])C(=O)C2=C([*])C([*])=C([*])C([*])=C2O1
EC numbers: 2.4.1.170 (isoflavone 7-O-glucosyltransferase)

The same reaction in each source database:
- MetaCyc ISOFLAVONE-7-O-GLUCOSYLTRANSFERASE-RXN: UDP-alpha-D-glucose + an isoflavone => an isoflavone-7-O-beta-D-glucoside + UDP
